MNXR201290: reaction in the MetaNetX namespace

Reaction: IMP (MNXM1101868) + 2'-deoxyguanosine (MNXM647) = inosine (MNXM1103335) + dGMP (MNXM736654)
Mass and charge balanced.
Compounds:
- IMP (MNXM1101868; chebi:58053), C10H11N4O8P, charge -2, SMILES O=C1NC=NC2=C1N=CN2[C@@H]1O[C@H](COP(=O)([O-])[O-])[C@@H](O)[C@H]1O
- 2'-deoxyguanosine (MNXM647; chebi:17172), C10H13N5O4, charge 0, SMILES NC1=NC2=C(N=CN2[C@H]2C[C@H](O)[C@@H](CO)O2)C(=O)N1
- inosine (MNXM1103335; chebi:17596), C10H12N4O5, charge 0, SMILES OC[C@H]1O[C@@H](N2C=NC3=C2N=CN=C3O)[C@H](O)[C@@H]1O
- dGMP (MNXM736654; chebi:57673), C10H12N5O7P, charge -2, SMILES NC1=NC2=C(N=CN2[C@H]2C[C@H](O)[C@@H](COP(=O)([O-])[O-])O2)C(=O)N1

The same reaction in each source database:
- Rhea 69580: dGMP + inosine = 2'-deoxyguanosine + IMP
